Pathway: L-valine biosynthesis
Organism: Streptococcus mutans serotype c (strain ATCC 700610 / UA159)

Class: Amino-acid biosynthesis

Sub-pathway: L-valine from pyruvate
Step 2 of 4: Ketol-acid reductoisomerase (NADP(+)), gene ilvC (SMU_233), UniProt Q8DW43, EC 1.1.1.86
  (2R)-2,3-dihydroxy-3-methylbutanoate + NADP(+) = (2S)-2-acetolactate + NADPH + H(+) [RHEA:22068]
  (2R,3R)-2,3-dihydroxy-3-methylpentanoate + NADP(+) = (S)-2-ethyl-2-hydroxy-3-oxobutanoate + NADPH + H(+) [RHEA:13493]
  Cofactors: Mg(2+)
  Function: Involved in the biosynthesis of branched-chain amino acids (BCAA). Catalyzes an alkyl-migration followed by a ketol-acid reduction of (S)-2-acetolactate (S2AL) to yield (R)-2,3-dihydroxy-isovalerate. In the isomerase reaction, S2AL is rearranged via a Mg-dependent methyl migration to produce 3-hydroxy-3-methyl-2-ketobutyrate (HMKB). In the reductase reaction, this 2-ketoacid undergoes a metal-dependent reduction by NADPH to yield (R)-2,3-dihydroxy-isovalerate.
  Evidence for the pathway: by sequence model
Step 3 of 4: Dihydroxy-acid dehydratase, gene ilvD (SMU_2128), UniProt Q8DRT7, EC 4.2.1.9
  (2R)-2,3-dihydroxy-3-methylbutanoate => 3-methyl-2-oxobutanoate + H2O [RHEA:24809]
  (2R,3R)-2,3-dihydroxy-3-methylpentanoate => (S)-3-methyl-2-oxopentanoate + H2O [RHEA:27694]
  Cofactors: [2Fe-2S] cluster, Mg(2+)
  Evidence for the pathway: by sequence model
